Thrb: innate immunity interactions
Curated in InnateDB. Organism: Mus musculus.

Rela interacts with Thrb (physical association; Thrb dna). chromatin immunoprecipitation assays, dendritic cell, PMID 20018842